protoporphyrinogen
Homo sapiens, Comparative Toxicogenomics Database, MeSH C011539

Interactions in context:
- CPOX protein results in increased chemical synthesis of protoporphyrinogen (PMID 19339664)
- Mercury inhibits the reaction [CPOX protein results in increased chemical synthesis of protoporphyrinogen] (PMID 19339664)
- TGFB1 protein promotes the reaction [CPOX protein results in increased chemical synthesis of protoporphyrinogen] (PMID 11248690)
